Hedgehog/GLI Signaling Pathway: Transduction, Regulation, and Implications for Disease
Hedgehog/GLI Signaling Pathway: Transduction, Regulation, and Implications for Disease. Ashley N. Sigafoos, et al. Cancers (Basel). 2021 Jul;13(14):3410. PMC8304605, F3

Non-canonical activation of the Hh/GLI pathway. TGFβ Signaling: Ligand binding in the extracellular domain induces the catalytic activity of the receptor on the intracellular domain. R-SMADs can be phosphorylated and complex with co-SMADs, then translocate into the nucleus. Inside the nucleus, SMADs can recruit and bind with GLI1 to activate the transcription of Hh/GLI target genes. KRAS signaling: Constitutively active KRAS will phosphorylate Raf, which in turn phosphorylates MEK, which then phosphorylates ERK. Activated ERK will then translocate into the nucleus and activate a variety of transcription factors, including GLI1/2. Wnt/β-catenin: Extracellular Wnt ligand binding promotes sequestration of the Axin complex to the intracellular side of the receptor. This inhibits phosphorylation of β-catenin, allowing for its nuclear translocation and recruitment of additional transcription factors, including GLI1, for transcriptional activation. Figure created with BioRender.

Automatic matches of the figure's words to Homo sapiens gene names (unchecked): GLI1, KRAS, GLI2, CTNNB1, TCF4
Automatic matches of the figure's words to Mus musculus gene names (unchecked): Gli1, Kras, Gli2, ras, Ctnnb1, Tcf4
